Organism: Escherichia coli K-12 MG1655
EC: 2.5.1.-
General function: tRNA wobble uridine modification
Specific function: Catalyzes the conversion of 5-hydroxyuridine (ho5U) to 5-methoxyuridine (mo5U) at position 34 in tRNA.

Gene Ontology
Function: methylation; S-adenosylmethionine-dependent methyltransferase activity; transferase activity, transferring alkyl or aryl (other than methyl) groups; tRNA (uracil) methyltransferase activity; tRNA wobble uridine modification

Protein: tRNA (mo5U34)-methyltransferase (cmoB, b1871, UniProt P76291)